Beta-ketoadipate pathway: steps and enzymes across species

Class: Aromatic compound metabolism. Curated in 18 organisms.

Sub-pathway: 3-carboxy-cis,cis-muconate from 3,4-dihydroxybenzoate
Step 1 of 1:
- Protocatechuate 3,4-dioxygenase alpha chain, 4 proteins
- Protocatechuate 3,4-dioxygenase beta chain (EC 1.13.11.3), 4 proteins: 3,4-dihydroxybenzoate + O2 = 3-carboxy-cis,cis-muconate + 2 H(+)

Sub-pathway: 3-carboxy-cis,cis-muconate from 3-carboxy-2,5-dihydro-5-oxofuran-2-acetate
Step 1 of 1:
- Carboxy-cis,cis-muconate cyclase (EC 5.5.1.5), 1 protein: 3-carboxy-2,5-dihydro-5-oxofuran-2-acetate = 3-carboxy-cis,cis-muconate

Sub-pathway: 3-oxoadipate from 3,4-dihydroxybenzoate
Step 2 of 4:
- Hydroxyquinol 1,2-dioxygenase (EC 1.13.11.37), 1 protein: benzene-1,2,4-triol + O2 = maleylacetate + 2 H(+)

Sub-pathway: 5-oxo-4,5-dihydro-2-furylacetate from 3-carboxy-cis,cis-muconate
Step 1 of 2:
- 3-carboxy-cis,cis-muconate cycloisomerase (EC 5.5.1.2), 4 proteins: 2-(carboxymethyl)-5-oxo-2,5-dihydro-2-furoate = 3-carboxy-cis,cis-muconate + H(+)
Step 2 of 2:
- 4-carboxymuconolactone decarboxylase (EC 4.1.1.44), 2 proteins: (R)-2-(carboxymethyl)-5-oxo-2,5-dihydro-2-furoate + H(+) = (4,5-dihydro-5-oxofuran-2-yl)-acetate + CO2
- Bifunctional 3-oxoadipate enol-lactone hydrolase/4-carboxymuconolactone decarboxylase (EC 3.1.1.24, 4.1.1.44), 1 protein: (4,5-dihydro-5-oxofuran-2-yl)-acetate + H2O = 3-oxoadipate + H(+); (R)-2-(carboxymethyl)-5-oxo-2,5-dihydro-2-furoate + H(+) = (4,5-dihydro-5-oxofuran-2-yl)-acetate + CO2

Sub-pathway: 5-oxo-4,5-dihydro-2-furylacetate from catechol
Step 1 of 3:
- Catechol 1,2-dioxygenase (EC 1.13.11.1), 8 proteins: catechol + O2 = cis,cis-muconate + 2 H(+)
- Catechol 1,2-dioxygenase 1 (EC 1.13.11.1), 1 protein: catechol + O2 = cis,cis-muconate + 2 H(+)
- Catechol 1,2-dioxygenase 2 (EC 1.13.11.1), 1 protein: catechol + O2 = cis,cis-muconate + 2 H(+)
Step 2 of 3:
- Muconate cycloisomerase 1 (EC 5.5.1.1), 3 proteins: (S)-muconolactone = cis,cis-muconate + H(+)
- Muconate cycloisomerase 1-1 (EC 5.5.1.1), 1 protein: (S)-muconolactone = cis,cis-muconate + H(+)
- Muconate cycloisomerase 1-2 (EC 5.5.1.1), 1 protein: (S)-muconolactone = cis,cis-muconate + H(+)
Step 3 of 3:
- Muconolactone Delta-isomerase (EC 5.3.3.4), 5 proteins: (S)-muconolactone = (4,5-dihydro-5-oxofuran-2-yl)-acetate
- Muconolactone Delta-isomerase 1 (EC 5.3.3.4), 1 protein: (S)-muconolactone = (4,5-dihydro-5-oxofuran-2-yl)-acetate
- Muconolactone Delta-isomerase 2 (EC 5.3.3.4), 1 protein: (S)-muconolactone = (4,5-dihydro-5-oxofuran-2-yl)-acetate

Sub-pathway: 3-oxoadipate from 5-oxo-4,5-dihydro-2-furylacetate
Step 1 of 1:
- 3-oxoadipate enol-lactonase 2 (EC 3.1.1.24), 1 protein: (4,5-dihydro-5-oxofuran-2-yl)-acetate + H2O = 3-oxoadipate + H(+)
- 3-oxoadipate enol-lactonase 1 (EC 3.1.1.24), 1 protein: (4,5-dihydro-5-oxofuran-2-yl)-acetate + H2O = 3-oxoadipate + H(+)
- Bifunctional 3-oxoadipate enol-lactone hydrolase/4-carboxymuconolactone decarboxylase (EC 3.1.1.24, 4.1.1.44), 1 protein: (4,5-dihydro-5-oxofuran-2-yl)-acetate + H2O = 3-oxoadipate + H(+); (R)-2-(carboxymethyl)-5-oxo-2,5-dihydro-2-furoate + H(+) = (4,5-dihydro-5-oxofuran-2-yl)-acetate + CO2

Sub-pathway: acetyl-CoA and succinyl-CoA from 3-oxoadipate
Step 1 of 2:
- 3-oxoadipate CoA-transferase subunit B (EC 2.8.3.6), 4 proteins: 3-oxoadipate + succinyl-CoA = 3-oxoadipyl-CoA + succinate
- 3-oxoadipate CoA-transferase subunit A (EC 2.8.3.6), 3 proteins: 3-oxoadipate + succinyl-CoA = 3-oxoadipyl-CoA + succinate
Step 2 of 2:
- Beta-ketoadipyl-CoA thiolase (EC 2.3.1.174), 5 proteins: succinyl-CoA + acetyl-CoA = 3-oxoadipyl-CoA + CoA
